Transferred to 1.3.8.4
EC 1.3.99.10
Class: Oxidoreductases > Acting on the CH-CH group of donors > With unknown physiological acceptors

[Comment]
  Transferred entry: isovaleryl-CoA dehydrogenase. Now EC 1.3.8.4, isovaleryl-CoA dehydrogenase

[History]
  EC 1.3.99.10 created 1978, modified 1986, deleted 2012
